Organism: Bacillus thuringiensis (strain Al Hakam)

Sub-pathway: N-acetyl-alpha-D-glucosamine 1-phosphate from alpha-D-glucosamine 6-phosphate (route II)
Step 2 of 2: Bifunctional protein GlmU, gene glmU (BALH_0044), UniProt A0R8C1, EC 2.7.7.23, 2.3.1.157
  alpha-D-glucosamine 1-phosphate + acetyl-CoA = N-acetyl-alpha-D-glucosamine 1-phosphate + CoA + H(+) [RHEA:13725]
  N-acetyl-alpha-D-glucosamine 1-phosphate + UTP + H(+) = UDP-N-acetyl-alpha-D-glucosamine + diphosphate [RHEA:13509]
  Cofactors: Mg(2+)
  Location: Cytoplasm
  Function: Catalyzes the last two sequential reactions in the de novo biosynthetic pathway for UDP-N-acetylglucosamine (UDP-GlcNAc). The C-terminal domain catalyzes the transfer of acetyl group from acetyl coenzyme A to glucosamine-1-phosphate (GlcN-1-P) to produce N-acetylglucosamine-1-phosphate (GlcNAc-1-P), which is converted into UDP-GlcNAc by the transfer of uridine 5-monophosphate (from uridine 5-triphosphate), a reaction catalyzed by the N-terminal domain.
  Evidence for the pathway: by sequence model

Sub-pathway: UDP-N-acetyl-alpha-D-glucosamine from N-acetyl-alpha-D-glucosamine 1-phosphate
Step 1 of 1: Bifunctional protein GlmU, gene glmU (BALH_0044), UniProt A0R8C1, EC 2.7.7.23, 2.3.1.157
  alpha-D-glucosamine 1-phosphate + acetyl-CoA = N-acetyl-alpha-D-glucosamine 1-phosphate + CoA + H(+) [RHEA:13725]
  N-acetyl-alpha-D-glucosamine 1-phosphate + UTP + H(+) = UDP-N-acetyl-alpha-D-glucosamine + diphosphate [RHEA:13509]
  Cofactors: Mg(2+)
  Location: Cytoplasm
  Function: Catalyzes the last two sequential reactions in the de novo biosynthetic pathway for UDP-N-acetylglucosamine (UDP-GlcNAc). The C-terminal domain catalyzes the transfer of acetyl group from acetyl coenzyme A to glucosamine-1-phosphate (GlcN-1-P) to produce N-acetylglucosamine-1-phosphate (GlcNAc-1-P), which is converted into UDP-GlcNAc by the transfer of uridine 5-monophosphate (from uridine 5-triphosphate), a reaction catalyzed by the N-terminal domain.
  Evidence for the pathway: by sequence model

Pathway: UDP-N-acetyl-alpha-D-glucosamine biosynthesis (nucleotide-sugar biosynthesis) in Bacillus thuringiensis (strain Al Hakam).
